Lipopolysaccharide biosynthesis in Rickettsia peacockii (strain Rustic)

Class: Bacterial outer membrane biogenesis

Member: 2-dehydro-3-deoxyphosphooctonate aldolase, gene kdsA (RPR_02535), UniProt C4K181, EC 2.5.1.55
  D-arabinose 5-phosphate + phosphoenolpyruvate + H2O = 3-deoxy-alpha-D-manno-2-octulosonate-8-phosphate + phosphate [RHEA:14053]
  Location: Cytoplasm
  Evidence for the pathway: by sequence model
Member: 3-deoxy-manno-octulosonate cytidylyltransferase, gene kdsB (RPR_05930), UniProt C4K2D9, EC 2.7.7.38
  3-deoxy-alpha-D-manno-oct-2-ulosonate + CTP = CMP-3-deoxy-beta-D-manno-octulosonate + diphosphate [RHEA:23448]
  Location: Cytoplasm
  Evidence for the pathway: by sequence model
